Reactions and enzymes of one metabolic pathway
1. beta-alanine + 2-oxoglutarate = 3-oxopropanoate + L-glutamate
   enzyme: beta-alanine—2-oxoglutarate transaminase (EC 2.6.1.120); 4-aminobutyrate-2-oxoglutarate transaminase (EC 2.6.1.19) [Homo sapiens ABAT; Mus musculus Abat; Saccharomyces cerevisiae S288C UGA1; Escherichia coli K-12 gabT, puuE; Bacillus subtilis subsp. subtilis str. 168 gabT]; alanine transaminase (EC 2.6.1.2) [Homo sapiens GPT, GPT2; Mus musculus Gpt, Gpt2; Saccharomyces cerevisiae S288C ALT1; Escherichia coli K-12 alaA, alaC; Arabidopsis thaliana ALAAT1, ALAAT2, GGAT1, GGAT2]; (S)-3-amino-2-methylpropionate transaminase (EC 2.6.1.22) [Homo sapiens ABAT; Mus musculus Abat; Bacillus subtilis subsp. subtilis str. 168 gabT]; taurine-2-oxoglutarate transaminase (EC 2.6.1.55)
   note: natural substrates
   ids: KEGG R00908; MetaCyc RXN-2901; SABIO-RK 1228; BRENDA BR53365
2. 3-oxopropanoate + CoA + NAD+ = acetyl-CoA + CO2 + NADH + H+
   enzyme: malonate-semialdehyde dehydrogenase (acetylating) (EC 1.2.1.18); methylmalonate-semialdehyde dehydrogenase (CoA-acylating) (EC 1.2.1.27) [Homo sapiens ALDH6A1; Mus musculus Aldh6a1; Arabidopsis thaliana ALDH6B2; Bacillus subtilis subsp. subtilis str. 168 iolA]
   note: NADP+ (ec 1.2.1.18, see R00706); natural substrates
   ids: KEGG R00705; MetaCyc RXN-2902,RXN-9958_WOP; SABIO-RK 1081; BRENDA BR29389_WOP
Gene names in square brackets are Swiss-Prot proteins with that EC number.

Pathway: beta-alanine degradation I (MetaCyc pathway; reactions matched in BKMS-react)